Thyroxine
Solea senegalensis, Comparative Toxicogenomics Database, MeSH D013974

Interactions in context:
- Thyroxine inhibits the reaction [Thiourea results in increased expression of TG mRNA] (PMID 17888916)
- Thyroxine inhibits the reaction [Thiourea results in decreased expression of THRB mRNA] (PMID 19028494)
- Thyroxine inhibits the reaction [Thiourea results in decreased expression of THRB mRNA alternative form] (PMID 19028494)
- Thyroxine inhibits the reaction [Thiourea results in increased expression of TSHB mRNA] (PMID 17888916)
